EC 1.10.5.1: ribosyldihydronicotinamide dehydrogenase (quinone) (BRENDA) (part 1 of 4)
Reaction: 1-(beta-D-ribofuranosyl)-1,4-dihydronicotinamide + a quinone = 1-(beta-D-ribofuranosyl)nicotinamide + a quinol
Class: Oxidoreductases > Acting on diphenols and related substances as donors > With a quinone or related compound as acceptor
Synonyms: bQR2, dihydronicotinamide riboside:quinone oxidoreductase, dihydronicotinamide riboside:quinone oxidoreductase 2, dihydronicotinamide riboside:quinone reductase 2, EC 1.10.99.2, melatonin-binding site MT3, MT3, MT3/NQO2, N-ribosyldihydronicotinamide dehydrogenase (quinone), N-ribosyldihydronicotinamide:quinone oxidoreductase 2, NQO2, NRH-oxidizing enzyme, NRH:QR2, NRH:quinone oxidoreductase, NRH:quinone oxidoreductase 2, NRH:quinone oxireductase 2, NRH:quinone reductase 2, QR2, quinone oxidoreductase 2, quinone reductase 2, quinone reductase type 2

Protein in Homo sapiens: studied in [Wu 1997, Long 2000a, Graves 2002, Zhao 1997, Fu 2005, Wang 2006, Okada 2005, Jamieson 2007, Wang 2008, Boutin 2008, Nolan 2010a, Nolan 2010b, Ferry 2010, John 2013, Dufour 2011, Reybier 2011, Antoine 2012, Michaelis 2012, Zhang 2020]; NQO2 (P16083) (comparison with quinone reductase 1) [Vella 2005]; stably expressed in CHO cells [Mailliet 2005]; NQO2 (P16083) (recombinant) [Buryanovskyy 2004, Calamini 2008]; expressed in CHO cells [Boutin 2005, Nosjean 2000]; NQO2 (P16083) [Strassburg 2002, Winger 2009, Nolan 2010c, Leung 2013, Riches 2017, Janda 2021, Den Braver-Sewradj 2018, Hussein 2019, Zhou 2021]; recombinant [Gaikwad 2009, Maiti 2009]
Natural substrates and products in Homo sapiens: high QR2 activity might make individuals more susceptible to Parkinsons disease. By inhibiting QR2, it seems that anti-malarial compounds such as quinacrine favour the red blood cell oxidative stress leading to the death of the parasite [Vella 2005]; knockdown K562 cells exhibit increased antioxidant and detoxification enzyme expression and reduced proliferation rates [Buryanovskyy 2004]; the expression of the NQO2 gene is induced in response to 2,3,7,8-tetrachlorodibenzo-p-dioxin [Long 2000a]; enzyme exhibits melatonin-binding activity [Nosjean 2000]; the D allele in the promoter is associated with higher NQO2 activity and increases levels of ROS in the presence of dopamine, which would then increase susceptibility to Parkinson's disease [Wang 2008]; NQO2 catalyzes the reduction of electrophilic estrogen quinones and thereby may act as a detoxification enzyme [Gaikwad 2009]; NQO2 can function as a nitroreductase in activating the antitumor drug 5-aziridinyl-2,4-dinitrobenzamide [Dufour 2011]; 1-(beta-D-ribofuranosyl)-1,4-dihydronicotinamide + co-enzyme Q -> 1-(beta-D-ribofuranosyl)nicotinamide + reduced co-enzyme Q (natural substrate nicotinamide riboside, NRH) [Reybier 2011]; 1-(beta-D-ribofuranosyl)-1,4-dihydronicotinamide + menadione -> 1-(beta-D-ribofuranosyl)nicotinamide + menadiol (natural substrate nicotinamide riboside, NRH) [Reybier 2011]; the enzyme catalyzes the reduction of quinones, such as menadione and co-enzyme Q [Reybier 2011]; 1-(beta-D-ribofuranosyl)-1,4-dihydronicotinamide + a quinone -> 1-(beta-D-ribofuranosyl)nicotinamide + a hydroquinone [Antoine 2012, Michaelis 2012]; 1-(beta-D-ribofuranosyl)-1,4-dihydronicotinamide + menadione -> 1-(beta-D-ribofuranosyl)nicotinamide + menadiol [Michaelis 2012]; 1-(beta-D-ribofuranosyl)-1,4-dihydronicotinamide + a quinone -> 1-(beta-D-ribofuranosyl)nicotinamide + a quinol [Riches 2017]
Substrates and products in Homo sapiens: dihydronicotinamide riboside + 2,6-dichlorophenolindophenol -> nicotinamide riboside + reduced 2,6-dichlorophenolindophenol [Wu 1997]; dihydronicotinamide riboside + 3-(4,5-dimethylthiazaol-2-yl)-2,5-diphenyltetrazolium -> nicotinamide riboside + ? [Wu 1997]; dihydronicotinamide riboside + CB 1954 -> nicotinamide riboside + ? [Wu 1997]; dihydronicotinamide riboside + menadione/3-(4,5-dimethylthiazaol-2-yl)-2,5-diphenyltetrazolium -> nicotinamide riboside + ? [Wu 1997]; dihydronicotinamide riboside + methyl red -> nicotinamide riboside + ? [Wu 1997]; no activity with one-electron acceptors such as potassium ferricyanide [Wu 1997]; NADH + 2,6-dichlorophenolindophenol <=> ? [Wu 1997]; enzyme cannot use NADH or NADPH as reducing agent [Vella 2005]; N-methyldihydronicotinamide + menadione -> ? [Vella 2005, Graves 2002, Zhao 1997]; dihydrobenzylnicotinamide + menadione -> ? [Mailliet 2005]; menadione + 1-(2-hydroxyethyl)dihydronicotinamide -> ? [Buryanovskyy 2004]; N-benzyldihydronicotinamide + coenzyme Q0 -> ? [Boutin 2005]; N-benzyldihydronicotinamide + menadione -> ? [Boutin 2005]; N-benzylnicotinamide + menadiol -> ? [Boutin 2005]; N-ribosylnicotinamide + menadiol -> ? (N-ribosylnicotinamide is a poor substrate) [Boutin 2005]; tetrahydrofolate + menadiol -> ? [Boutin 2005]; menadione + dihydrobenzylnicotinamide -> ? [Nosjean 2000]; 5-(aziridin-1-yl)-2,4-dinitrobenzamide + menadiol -> ? + reduced menadiol [Fu 2005]; N-benzyldihydronicotinamide + coenzyme Q0 -> N-benzylnicotinamide + ? [Boutin 2008]; N-benzyldihydronicotinamide + coenzyme Q1 -> N-benzylnicotinamide + ? [Boutin 2008]; N-benzyldihydronicotinamide + menadione -> N-benzylnicotinamide + menadiol [Boutin 2008, Ferry 2010]; N-methyldihydronicotinamide + menadione -> N-methylnicotinamide + menadiol [Calamini 2008, John 2013]; 1-carbamoylmethyl-3-carbamoyl-1,4-dihydropyrimidine + menadione -> 1-carbamoylmethyl-3-carbamoylpyrimidine + menadiol [Winger 2009]; 1-benzyl-1,4-dihydronicotinamide + estradiol-3,4-quinone <=> 1-benzyl-3-carbamoylpyridinium + estrone-3,4-quinone [Gaikwad 2009]; 17beta-17-hydroxyestr-1(10)-ene-3,4-dione + N-benzyldihydronicotinamide -> 17beta-estra-1(10),2,4-triene-3,4,17-triol + N-benzylnicotinamide (ping-pong mechanism, NQO2 is faster in reducing estrogen quinones than its homologue NQO1) [Gaikwad 2009]; estrone-3,4-quinone + N-benzyldihydronicotinamide -> estrone-3,4-quinol + N-benzylnicotinamide (ping-pong mechanism, NQO2 is faster in reducing estrogen quinones than its homologue NQO1) [Gaikwad 2009]
Substrates and products in Homo sapiens: N-benzyldihydronicotinamide + 2,6-dichlorophenolindophenol -> N-benzylnicotinamide + reduced 2,6-dichlorophenolindophenol [Nolan 2010b, Ferry 2010]; N-benzyldihydronicotinamide + 2,6-dichlorophenolindophenol -> N-benzylnicotamide + reduced 2,6-dichlorophenolindophenol [Nolan 2010c]; the enzyme does not accept conventional phosphorylated nicotinamides as hydride donors [Ferry 2010]; N-benzyldihydronicotinamide + oxidized coenzyme Q0 -> N-benzylnicotinamide + reduced coenzyme Q20 [Ferry 2010]; N-benzyldihydronicotinamide + oxidized coenzyme Q1 -> N-benzylnicointamide + reduced coenzyme Q1 [Ferry 2010]; N-benzyldihydronicotinamide + oxidized coenzyme Q2 -> N-benzylnicotinamide + reduced coenzyme Q2 [Ferry 2010]; nicotinamide riboside + menadiol -> dihydronicotinamide riboside + menadione [Ferry 2010]; nicotinamide riboside + reduced 2,6-dichlorophenolindophenol -> dihydronicotinamide riboside + 2,6-dichlorophenolindophenol [Ferry 2010]; nicotinamide riboside + reduced coenzyme Q0 -> dihydronicotinamide riboside + coenzyme Q0 [Ferry 2010]; nicotinamide riboside + reduced coenzyme Q1 -> dihydronicotinamide riboside + coenzyme Q1 [Ferry 2010]; nicotinamide riboside + reduced coenzyme Q2 -> dihydronicotinamide riboside + coenzyme Q2 [Ferry 2010]; N-methyldihydronicotinamide + 3-(4,5-dimethylthiazol-2-yl)-2,5-diphenyltetrazolium bromide -> N-methylnicotinamide + ? [John 2013]; 1-(beta-D-ribofuranosyl)-1,4-dihydronicotinamide + a quinone -> 1-(beta-D-ribofuranosyl)nicotinamide + a hydroquinone [Reybier 2011]; QR2 produces free radicals with pro-drug CB1954, i.e. 5-(aziridin-1-yl)-2,4-dinitrobenzamide. The anti-cancer pro-drug CB1954 (5-(aziridin-1-yl)-2,4-dinitrobenzamide) is transformed into a potent cytotoxic drug upon reduction of its 4-nitro group to a 4-hydroxylamine by quinone reductases or nitroreductase [Reybier 2011]; N-benzyldihydronicotinamide + a quinone -> N-benzylnicotinamide + a hydroquinone (synthetic substrate) [Reybier 2011]; quinone reductase 2 (QR2) is implicated in the reduction of quinone in the presence of natural derivatives of NADH such as N-ribosyldihydronicotinamide. QR2 does not recognize NADH or NADPH as co-substrates, unlike quinone reductase 1 (QR1) [Antoine 2012]; 2,6-dichloroindophenol + dihydronicotinamide riboside -> ? [Riches 2017]; menadione + 1-benzyl-1,4-dihydronicotinamide -> ? [Janda 2021]; 2,6-dichloroindophenol + dihydronicotinamide riboside -> ? + nicotinamide riboside [Den Braver-Sewradj 2018]
Substrates and products in Homo sapiens: 2H-dibenzo[b,f]azepin-2-one + dihydronicotinamide riboside -> ? + nicotinamide riboside [Den Braver-Sewradj 2018]; amodiaquine quinone imine + dihydronicotinamide riboside -> ? + nicotinamide riboside [Den Braver-Sewradj 2018]; desethylamodiaquine quinone imine + dihydronicotinamide riboside -> ? + nicotinamide riboside [Den Braver-Sewradj 2018]; diclofenac-1',4'-quinone imine + dihydronicotinamide riboside -> ? + nicotinamide riboside [Den Braver-Sewradj 2018]; diclofenac-2,5-quinone imine + dihydronicotinamide riboside -> ? + nicotinamide riboside [Den Braver-Sewradj 2018]; mefenamic acid-1',4'-quinone imine + dihydronicotinamide riboside -> ? + nicotinamide riboside [Den Braver-Sewradj 2018]; mefenamic acid-2,5-quinone imine + dihydronicotinamide riboside -> ? + nicotinamide riboside [Den Braver-Sewradj 2018]; no substrate: 5-hydroxydiclofenac quinone imine [Den Braver-Sewradj 2018]; N-acetyl-p-benzoquinone imine + dihydronicotinamide riboside -> ? + nicotinamide riboside [Den Braver-Sewradj 2018]
Cofactors in Homo sapiens: FAD (one prosthetic group per subunit) [Wu 1997]; NADH (very poor electron donor) [Wu 1997]; FAD (contains 1 FAD per monomer firmly bound to the enzyme through multiple interactions) [Vella 2005]; enzyme cannot use NADH or NADPH as reducing agent [Vella 2005]; FAD [Buryanovskyy 2004, Boutin 2005, Fu 2005, Gaikwad 2009, Nolan 2010b, Nolan 2010c, Ferry 2010, Michaelis 2012]; FAD (mediates hydride transfer, very tightly bound to the enzyme. Activity of the purified enzyme is not further increased by added FAD) [Zhao 1997]; completely inert to NADPH, NADH and NMNH [Zhao 1997]; nicotinamide riboside [Okada 2005]; FAD (dstabilisation of the cofactor FAD by mutation N18E shows that 2-[125I]-iodo-5-methoxycarbonylamino-N-acetyltryptamine binding is closely linked to the conformational integrity of quinone oxidoreductase 2) [Boutin 2008]; FAD (dependent on) [Dufour 2011]; FAD (1 molecule per subunit, binds to the active site of each subunit) [Reybier 2011]; FAD (flavoenzyme, binding structure, overview. 2 molecules per enzyme dimer, quantification, overview) [Antoine 2012]; FAD (flavin redox switch, structural changes, overview) [Leung 2013]
Metals and ions in Homo sapiens: Zn2+ [Fu 2005]
Inhibitors (-) in Homo sapiens: 2-hydroxyestradiol (0.01 mM, 17% inhibition) [Wu 1997]; 4',5,7-trihydroxyflavone (0.01 mM, 61% inhibition) [Wu 1997]; 4-hydroxyestradiol (0.01 mM, 18% inhibition) [Wu 1997]; 4-hydroxyestrone (0.01 mM, 22% inhibition) [Wu 1997]; 7,8-dihydroxyflavone (0.01 mM, 7% inhibition) [Wu 1997]; alpha-naphthoflavone (0.01 mM, 75% inhibition) [Wu 1997]; beta-naphthoflavone (0.01 mM, 76% inhibition) [Wu 1997]; chrysin (0.01 mM, complete inhibition) [Wu 1997]; dicoumarol (0.01 mM, 25% inhibition) [Wu 1997]; estradiol (0.01 mM, 13% inhibition) [Wu 1997]; flavone (0.01 mM, 14% inhibition) [Wu 1997]; galangin (0.01 mM, complete inhibition) [Wu 1997]; morin (0.01 mM, 95% inhibition) [Wu 1997]; quercetin (0.01 mM, complete inhibition) [Wu 1997]; 2-(2-methoxy-6H-pyrido[2',3':4,5]pyrrolo[2,1-a]isoindol-11-yl)ethylamine (IC50: 0.00087 mM) [Mailliet 2005]; 2-iodo-5-methoxycarbonylamino-N-acetyltryptamine [Mailliet 2005]; 2-iodo-melatonin (IC50: 0.016 mM) [Mailliet 2005]; 5-methoxy-carbonylamino-N-acetyltryptamine (IC50: 0.295 mM) [Mailliet 2005]; dicoumarol (IC50: 0.59 mM) [Mailliet 2005]; Melatonin (IC50: 0.13 mM) [Mailliet 2005]; methyl-1-(2-acetamidoethyl)-7-naphthylcarbamate (IC50: 0.015 mM) [Mailliet 2005]; N-acetylserotonin (IC50: 0.099 mM) [Mailliet 2005]; N-[2-(2-iodo-5-methoxy-1-methyl-4-nitroindol-3-yl)ethyl]acetamide (inhibits enzymatic mechanism of the enzyme through the MT3 binding site, IC50: 0.0003 mM) [Mailliet 2005]; N-[2-(2-methoxy-6H-dipyrido[2,3-a:3,2-e]pyrrolizin-11-yl)ethyl]-2-furamide (IC50: 14 nM) [Mailliet 2005]; N-[2-(2-methoxy-6H-pyrido[2',3':4,5]pyrrolo[2,1-a]isoindol-11-yl)ethyl]2-furamide (IC50: 0.0002 mM) [Mailliet 2005]; N-[2-(5-methoxy-4-nitro-1H-indol-3-yl)ethyl]acetamide (IC50: 0.0015 mM) [Mailliet 2005]; N-[2-(5-methoxy-7-nitro-1H-indol-3-yl)ethyl]acetamide (IC50: 0.044 mM) [Mailliet 2005]; N-[2-(7-methylaminosulfonyl-1-naphthyl)ethyl]acetamide (IC50: 0.038 mM) [Mailliet 2005]; N-[2-(8-methoxy-3,4-dihydro-2H-pyrido[2',3':4,5]pyrrolo[2,1-b][1,3]oxazin-10-yl)ethyl]-2-furamide (IC50: 0.005 mM) [Mailliet 2005]; N1-[2-(2-methoxy-6H-pyrido[2',3':4,5]pyrrolo[2,1-a]isoindol-11-yl)ethyl]-acetamide (IC50: 0.0019 mM) [Mailliet 2005]; S28128 (IC50: 0.00091 mM) [Mailliet 2005]; resveratrol (the chemopreventive and cardioprotective properties of resveratrol are possibly the results of QR2 activity inhibition, which in turn, up-regulates the expression of cellular antioxidant enzymes and cellular resistance to oxidative stress. All three resveratrol hydroxyl groups form hydrogen bonds with amino acids from QR2, anchoring a flat resveratrol molecule in parallel with the isoalloxazine ring of FAD) [Buryanovskyy 2004]
Inhibitors (-) in Homo sapiens: 5-hydroxyflavone (IC50: 340 nM) [Boutin 2005]; apigenin (IC50: 430 nM) [Boutin 2005]; chrysin-dimethylether (IC50: 0.0013 mM) [Boutin 2005]; chrysoeriol (IC50: 300 nM) [Boutin 2005]; genistein [Boutin 2005]; isorhamnetin (IC50: 860 nM) [Boutin 2005]; kaempferol (IC50: 380 nM) [Boutin 2005]; luteolin (IC50: 780 nM) [Boutin 2005]; quercetin (IC50: 0.0014 mM) [Boutin 2005]; quercetin-3-O-beta-glucopyranosyl (IC50: 0.0015 mM) [Boutin 2005]; 2-iodomelatonin [Nosjean 2000, Calamini 2008]; 5-methoxycarbonylamino-N-acetyltryptamine [Nosjean 2000]; dicoumarol [Nosjean 2000, Reybier 2011]; Melatonin [Nosjean 2000, Maiti 2009, Reybier 2011, Antoine 2012]; N-acetylserotonin [Nosjean 2000]; S26553 [Nosjean 2000]; serotonin [Nosjean 2000]; Chloroquine [Graves 2002]; mefloquine [Graves 2002]; primaquine [Graves 2002]; Quinacrine [Graves 2002]; Quinine [Graves 2002]; benzo[a]pyrene (0.0001 mM, 75% inhibition) [Zhao 1997]; dicoumarol (0.01 mM, marginal inhibition) [Zhao 1997]; benzo(a)pyrene [Wang 2006]; quercetin [Wang 2006, Gaikwad 2009, Nolan 2010b, Janda 2021]; 5-hydroxytryptamine [Calamini 2008]; Melatonin (competitive inhibitor against N-methyldihydronicotinamide, uncompetitive against menadione. Melatonin and its analogues bind to and inhibit QR2 within the active site and not at an allosteric site) [Calamini 2008]; N-acetyl-5-hydroxytryptamine [Calamini 2008]; resveratrol [Calamini 2008, Maiti 2009, Nolan 2010b, Ferry 2010, Reybier 2011, Antoine 2012, Michaelis 2012, Riches 2017, Den Braver-Sewradj 2018]; imatinib (the structure of the imatinib-NQO2 complex demonstrates that imatinib inhibits NQO2 activity by competing with substrate for the active site) [Winger 2009]; melatonin has no effect [Gaikwad 2009]; 1,4-dimethylquinolin-2(1H)-one [Maiti 2009]; 5,6,8-trimethoxy-1,4-dimethylquinolin-2(1H)-one [Maiti 2009]; 5,6,8-trimethoxy-4-methylquinolin-2(1H)-one [Maiti 2009]; 5,8-dimethoxy-1,4-dimethylquinolin-2(1H)-one [Maiti 2009]; 5,8-dimethoxy-4-methylquinolin-2(1H)-one [Maiti 2009]; 6,7,8-trimethoxy-1,4-dimethylquinolin-2(1H)-one [Maiti 2009]; 6,7,8-trimethoxy-4-methylquinolin-2(1H)-one [Maiti 2009]; 6,8-dimethoxy-1,4-dimethylquinolin-2(1H)-one [Maiti 2009]; 6,8-dimethoxy-4-methylquinolin-2(1H)-one [Maiti 2009]; 6,9-dimethyl-[1,3]dioxolo[4,5-h]quinolin-8(9H)-one [Maiti 2009]; 6-methoxy-9-methyl-[1,3]dioxolo[4,5-h]quinolin-8(9H)-one [Maiti 2009]; 6-methyl-[1,3]dioxolo[4,5-h]quinolin-8(9H)-one [Maiti 2009]; 7,8-dimethoxy-1,4-dimethylquinolin-2(1H)-one [Maiti 2009]
Inhibitors (-) in Homo sapiens: 7,8-dimethoxy-4-methylquinolin-2(1H)-one [Maiti 2009]; 8-methoxy-1,4-dimethylquinolin-2(1H)-one [Maiti 2009]; 8-methoxy-4-methylquinolin-2(1H)-one [Maiti 2009]; no inhibition by 4-methylquinolin-2(1H)-one. 6-Methoxy-9-methyl-[1,3]dioxolo[4,5-h]quinolin-8(9H)-one and its analogues merit further investigation as potential chemopreventive or chemotherapeutic agents [Maiti 2009]; 5-[[4-(diethylamino)butyl]amino]-10-methoxy-6H-imidazo[4,5,1-de]acridin-6-one [Nolan 2010a]; 5-[[4-(diethylamino)butyl]amino]-6H-imidazo[4,5,1-de]acridin-6-one [Nolan 2010a]; 5-[[4-(diethylamino)butyl]amino]-7,10-dimethoxy-6H-imidazo[4,5,1-de]acridin-6-one [Nolan 2010a]; 5-[[4-(diethylamino)butyl]amino]-7-hydroxy-10-methoxy-6H-imidazo[4,5,1-de]acridin-6-one [Nolan 2010a]; 5-[[4-(diethylamino)butyl]amino]-7-hydroxy-8,9-dimethoxy-6H-imidazo[4,5,1-de]acridin-6-one (most potent inhibitor of NQO2) [Nolan 2010a]; 5-[[4-(diethylamino)butyl]amino]-8-hydroxy-1-methyl-6H-imidazo[4,5,1-de]acridin-6-one [Nolan 2010a]; 5-[[4-(diethylamino)butyl]amino]-8-hydroxy-6H-imidazo[4,5,1-de]acridin-6-one [Nolan 2010a]; 5-[[4-(diethylamino)butyl]amino]-8-methoxy-1-methyl-6H-imidazo[4,5,1-de]acridin-6-one [Nolan 2010a]; 5-[[4-(diethylamino)butyl]amino]-8-methoxy-6H-imidazo[4,5,1-de]acridin-6-one [Nolan 2010a]; 5-[[4-(diethylamino)butyl]amino]-9-hydroxy-6H-imidazo[4,5,1-de]acridin-6-one [Nolan 2010a]; 5-[[4-(dimethylamino)butyl]amino]-1-ethyl-6H-imidazo[4,5,1-de]acridin-6-one [Nolan 2010a]; 5-[[4-(dimethylamino)butyl]amino]-1-methyl-6H-imidazo[4,5,1-de]acridin-6-one [Nolan 2010a]; 5-[[4-(dimethylamino)butyl]amino]-6H-imidazo[4,5,1-de]acridin-6-one [Nolan 2010a]; 5-[[4-(dimethylamino)butyl]amino]-8-hydroxy-1-methyl-6H-imidazo[4,5,1-de]acridin-6-one [Nolan 2010a]; 5-[[4-(dimethylamino)butyl]amino]-8-hydroxy-6H-imidazo[4,5,1-de]acridin-6-one [Nolan 2010a]; 5-[[6-(diethylamino)hexyl]amino]-8-hydroxy-6H-imidazo[4,5,1-de]acridin-6-one [Nolan 2010a]; 5-[[6-(dimethylamino)hexyl]amino]-6H-imidazo[4,5,1-de]acridin-6-one [Nolan 2010a]; NSC637991 [Nolan 2010a]; NSC637992 [Nolan 2010a]; NSC637993 [Nolan 2010a]; NSC637994 [Nolan 2010a]; NSC645808 [Nolan 2010a]; NSC645809 [Nolan 2010a]; NSC645811 [Nolan 2010a]; NSC645812 [Nolan 2010a]; NSC645831 [Nolan 2010a]; NSC645833 [Nolan 2010a]; NSC645834 [Nolan 2010a]; NSC645835 [Nolan 2010a]; NSC645836 [Nolan 2010a]; NSC660838 [Nolan 2010a]; NSC660839 [Nolan 2010a]; NSC660840 [Nolan 2010a]; NSC660841 (most potent inhibitor of NQO2) [Nolan 2010a]; NSC106080 (i.e. bis(2-hydroxyphenyl)methanone phenylhydrazone) [Nolan 2010b]
Inhibitors (-) in Homo sapiens: NSC115890 (i.e. 1,3-naphthalenediol) [Nolan 2010b]; NSC180969 (i.e. 7,8-dimethoxy-4-(3,4,5-trimethoxyphenyl)-1,2-dihydro-3H-benzo[e]isoindol-3-one) [Nolan 2010b]; NSC187208 (i.e. N4-(7-chloro-4-quinolinyl)-N1,N1-diethyl-1,4-pentanediamine, chloroquine) [Nolan 2010b]; NSC204996 (i.e. 7,8-dimethoxy-4-(3,4,5-trimethoxyphenyl)-2,3-dihydro-1H-benzo[e]isoindole) [Nolan 2010b]; NSC238146 (i.e. N4-(6-((6-amino-2-methyl-4-quinolinyl)amino)hexyl)-2-methyl-4,6-quinolinediamine acetate) [Nolan 2010b]; NSC27296 (i.e. N4-(6-methoxy-8-quinolinyl)-1,4-pentanediamine, primaquine) [Nolan 2010b]; NSC300853 (i.e. 3-amino-9-ethyl-2-((4-(hydroxy(oxido)amino)phenyl)diazenyl)-9H-carbazole) [Nolan 2010b]; NSC306843 (i.e. 1-methyl-4(1H)-quinolinone (1-methyl-4(1H)-quinolinylidene)hydrazone) [Nolan 2010b]; NSC332172 (i.e. 2-(4-methoxyphenyl)-3-(3,4,5-trimethoxyphenyl)acrylonitrile) [Nolan 2010b]; NSC356819 (i.e. 4-((2-hydroxy-5-(phenyldiazenyl)phenyl)diazenyl)benzenecarboximidamide) [Nolan 2010b]; NSC356820 (i.e. 4-((2-hydroxy-5-(2-phenylvinyl)phenyl)diazenyl)benzenecarboximidamide) [Nolan 2010b]; NSC359466 (i.e. 4-((4-(amino(imino)methyl)phenyl)diazenyl)-3-hydroxy-N-phenyl-2-naphthamide) [Nolan 2010b]; NSC381864 (i.e. 5-(2-(3,5-dimethoxyphenyl)vinyl)-2-methoxyphenol) [Nolan 2010b]; NSC621351 (i.e. 2-(2-fluorophenyl)-4-(2-naphthyl)-2,3-dihydro-1,5-benzothiazepine) [Nolan 2010b]; NSC623234 (i.e. 3-chloro-3-(3,4-dimethoxyphenyl)-2-(3,4,5-trimethoxyphenyl)acrylaldehyde) [Nolan 2010b]; NSC640353 (i.e. 1-(2-(3,5-diphenyl-1H-pyrazol-1-yl)-4-methyl-1,3-thiazol-5-yl)-4-methyl-5-phenyl-2,4-pentadien-1-one) [Nolan 2010b]; NSC640556 (i.e. 1-(2-(3,5-diphenyl-1H-pyrazol-1-yl)-4-methyl-1,3-thiazol-5-yl)-3-(4-(hydroxy(oxido)amino)phenyl)-2-propen-1-one) [Nolan 2010b]; NSC640558 (i.e 1-(2-(3,5-diphenyl-1H-pyrazol-1-yl)-4-methyl-1,3-thiazol-5-yl)-3-phenyl-2-propen-1-one) [Nolan 2010b]; NSC640559 (i.e. 1-(2-(3,5-diphenyl-1H-pyrazol-1-yl)-4-methyl-1,3-thiazol-5-yl)-3-(3-(hydroxy(oxido)amino)phenyl)-2-propen-1-one) [Nolan 2010b]; NSC640566 (i.e. 3-(4-chlorophenyl)-1-(2-(3,5-diphenyl-1H-pyrazol-1-yl)-4-methyl-1,3-thiazol-5-yl)-2-propen-1-one) [Nolan 2010b]; NSC640583 (i.e. 1-(2-(3,5-diphenyl-1H-pyrazol-1-yl)-4-methyl-1,3-thiazol-5-yl)-3-(4-methylphenyl)-2-propen-1-one) [Nolan 2010b]; NSC640584 (i.e. 3-(3,4-dichlorophenyl)-1-(2-(3,5-diphenyl-1H-pyrazol-1-yl)-4-methyl-1,3-thiazol-5-yl)-2-propen-1-one) [Nolan 2010b]; NSC648420 (i.e. 1,2,3-trimethoxyphenanthro[2,3-d][1,3]dioxol-6-yl acetate) [Nolan 2010b]
Inhibitors (-) in Homo sapiens: NSC648422 (i.e. 5-(1-methyl-2-(3,4,5-trimethoxyphenyl)vinyl)-1,3-benzodioxole) [Nolan 2010b]; NSC649091 (i.e. 2-((diethylamino)methyl)-4-((10-methyl-10H-indolo[3,2-b]quinolin-11-yl)amino)phenol hydrochloride) [Nolan 2010b]; NSC65069 (i.e. [1,1'-biphenyl]-2,3',4,5',6-pentol) [Nolan 2010b]; NSC660841 (one of the most potent inhibitors of NQO2) [Nolan 2010b]; NSC66167 (i.e. [1,1'-biphenyl]-2,2',4,4'-tetrol) [Nolan 2010b]; NSC665126 (i.e. 1-(2-(4-(hydroxy(oxido)amino)phenyl)vinyl)-3-phenylbenzo[f]quinoline) [Nolan 2010b]; NSC669977 (i.e. 6-imino-1-methyl-3-phenyl-2,6-dihydro-5(1H)-quinolinone hydrazone) [Nolan 2010b]; NSC676468 (i.e. N-(3-([1,10-biphenyl]-4-ylimino)-1-propenyl)[1,10-biphenyl]-4-amine) [Nolan 2010b]; NSC677939 (i.e. 14H-diindolo[2,3-a:3,2-h]quinolizine) [Nolan 2010b]; NSC693571 (i.e. trifluoromethanesulfonic acid compound with N,N-dimethyl-4-((1-methyl-2-phenyl-4H-1lambda5-pyrazolo[1,5-a]indol-4-ylidene)methyl)aniline) [Nolan 2010b]; NSC720622 (i.e. trifluoromethanesulfonic acid compound with N,N-dimethyl-4-((1-methyl-6-nitro-2-phenylpyrazolo[1,5-a]indol-1-ium-4-ylidene)methyl)aniline) [Nolan 2010b]; NSC77833 (i.e. 1-(2-(1H-indol-3-yl)vinyl)isoquinoline) [Nolan 2010b]; NSC78017 (i.e. 2,6-dimethyl-3H-pyrrolo[3,2-f]quinoline) [Nolan 2010b]; NSC78021 (i.e. 4,7-dimethyl-7H-pyrido[2,3-c]carbazole) [Nolan 2010b]; NSC86715 (i.e. 5-methyl-1-phenyl-6H-pyrido[4,3-b]carbazole) [Nolan 2010b]; NSC97374 (i.e. 1-ethyl-2-((1-ethyl-2(1H)-quinolinylidene)methyl)-1lambda5-quinoline) [Nolan 2010b]; NSC99495 (i.e. 3-benzo[a]anthracen-12-ylthiophene) [Nolan 2010b]; NSC99528 (i.e. 2-benzo[a]anthracen-12-yl-1-benzothiophene) [Nolan 2010b]; 5-(2-(dimethylamino)ethylamino)-6H-[1,2,3]triazolo[4,5,1-de]acridin-6-one [Nolan 2010c]; 5-(2-(dimethylamino)ethylamino)-6H-[1,2,3]triazolo[4,5,1-de]acridin-6-one N-oxide [Nolan 2010c]; 5-(2-(dimethylamino)ethylamino)-8-bromo-6H-[1,2,3]triazolo[4,5,1-de]acridin-6-one [Nolan 2010c]; 5-(2-(dimethylamino)ethylamino)-8-bromo-6H-[1,2,3]triazolo[4,5,1-de]acridin-6-one N-oxide [Nolan 2010c]; 5-(2-(dimethylamino)ethylamino)-8-fluoro-6H-[1,2,3]triazolo[4,5,1-de]acridin-6-one [Nolan 2010c]; 5-(2-(dimethylamino)ethylamino)-8-methoxy-6H-[1,2,3]triazolo[4,5,1-de]acridin-6-one [Nolan 2010c]; 5-(2-(dimethylamino)ethylamino)-8-methoxy-6H-[1,2,3]triazolo[4,5,1-de]acridin-6-one N-oxide [Nolan 2010c]; 5-(3-hydroxypropylamino)-6H-[1,2,3]triazolo[4,5,1-de]acridin-6-one [Nolan 2010c]; 5-(3-hydroxypropylamino)-8-bromo-6H-[1,2,3]triazolo[4,5,1-de]acridin-6-one [Nolan 2010c]
Inhibitors (-) in Homo sapiens: 5-(3-hydroxypropylamino)-8-methoxy-6H-[1,2,3]triazolo[4,5,1-de]acridin-6-one [Nolan 2010c]; 5-(4-methoxyphenylamino)-6H-[1,2,3]triazolo[4,5,1-de]acridin-6-one [Nolan 2010c]; 5-(isopentylamino)-6H-[1,2,3]triazolo[4,5,1-de]acridin-6-one [Nolan 2010c]; 5-(phenethylamino)-6H-[1,2,3]triazolo[4,5,1-de]acridin-6-one [Nolan 2010c]; 8-bromo-5-[(3-methylbutyl)amino]-6H-[1,2,3]triazolo[4,5,1-de]acridin-6-one [Nolan 2010c]; 8-methoxy-5-(phenethylamino)-6H-[1,2,3]triazolo[4,5,1-de]acridin-6-one [Nolan 2010c]; chrysoeriol [Ferry 2010]; Melatonin (QR2 is inhibited in the micromolar range by melatonin, but not when using N-benzyl dihydronicotinamide and coenzyme Q2 are used as substrates) [Ferry 2010]; dicoumarol is inactive up to 0.1 mM [Ferry 2010]; S26695 (i.e. N-[2-(7-methylaminosulfonyl-1-naphthyl)ethyl]acetamide) [Ferry 2010]; S29434 (i.e. N-[2-(2-methoxy-6H-dipyrido[2,3-a:3,2-e]pyrrolizin-11-yl)ethyl]-2-furamide, inhibits QR2 activity with an IC50 in the low nanomolar range from 0.7 to 80 nM, depending on the substrates and co-substrates used) [Ferry 2010]; (E)-3-(3,5-dihydroxyphenyl)-2-(4-hydroxyphenyl)acrylaldehyde [John 2013]; (E)-3-(3,5-dimethoxyphenyl)-2-(4-methoxyphenyl)prop-2-en-1-ol [John 2013]; (Z)-3-(3,5-dihydroxyphenyl)-2-(4-hydroxyphenyl)-acrylamide [John 2013]; (Z)-3-(3,5-dihydroxyphenyl)-2-(4-hydroxyphenyl)acrylonitrile [John 2013]; (Z)-3-(3,5-dimethoxyphenyl)-2-(4-methoxyphenyl)acrylaldehyde [John 2013]; (Z)-3-(3,5-dimethoxyphenyl)-2-(4-methoxyphenyl)acrylonitrile [John 2013]; (Z)-5-(3-hydroxy-2-(4-hydroxyphenyl)prop-1-en-1-yl)benzene-1,3-diol [John 2013]; 1,1'-(1E)-but-1-ene-1,2-diylbis(3,5-dimethoxybenzene) [John 2013]; 1,2-dimethoxy-4-[(1E)-2-(4-methoxyphenyl)prop-1-en-1-yl]benzene [John 2013]; 1,2-dimethoxy-4-[(E)-2-(3-methoxyphenyl)ethenyl]benzene [John 2013]; 1,2-dimethoxy-4-{(1Z)-3,3,3-trifluoro-2-[3-(trifluoromethyl)phenyl]prop-1-en-1-yl}benzene [John 2013]; 1,3-dimethoxy-5-[(1E)-2-(4-methoxyphenyl)prop-1-en-1-yl]benzene [John 2013]; 1,3-dimethoxy-5-[(1Z)-3,3,3-trifluoro-1-(4-methoxyphenyl)prop-1-en-2-yl]benzene [John 2013]; 1,3-dimethoxy-5-[(E)-2-(4-methoxyphenyl)ethenyl]benzene [John 2013]; 1-[(E)-2-(4-fluorophenyl)ethenyl]-3,5-dimethoxybenzene [John 2013]; 2-[(E)-2-(3,4-dimethoxyphenyl)ethenyl]naphthalene [John 2013]; 2-[(E)-2-(3,5-dimethoxyphenyl)ethenyl]naphthalene [John 2013]; 4-[(1E)-1-(3,5-dimethoxyphenyl)prop-1-en-2-yl]-1,2-dimethoxybenzene [John 2013]; 4-[(E)-2-(3,4-dimethoxyphenyl)ethenyl]-N,N-dimethylaniline [John 2013]

References:
[Wu 1997] Wu, K.; Knox, R.; Sun, X.Z.; Joseph, P.; Jaiswal, A.K.; Zhang, D.; Deng, P.S.K.; Chen, S. Catalytic properties of NAD(P)H:quinone oxidoreductase-2 (NQO2), a dihydronicotinamide riboside dependent oxidoreductase (1997), Arch. Biochem. Biophys., 347, 221-228.
[Vella 2005] Vella, F.; Ferry, G.; Delagrange, P.; Boutin, J.A. NRH:quinone reductase 2: an enzyme of surprises and mysteries (2005), Biochem. Pharmacol., 71, 1-12.
[Mailliet 2005] Mailliet, F.; Ferry, G.; Vella, F.; Berger, S.; Coge, F.; et.al. Characterization of the melatoninergic MT3 binding site on the NRH:quinone oxidoreductase 2 enzyme (2005), Biochem. Pharmacol., 71, 74-88.
[Buryanovskyy 2004] Buryanovskyy, L.; Fu, Y.; Boyd, M.; Ma, Y.; Hsieh, T.; Wu, J.M.; Zhang, Z. Crystal structure of quinone reductase 2 in complex with resveratrol (2004), Biochemistry, 43, 11417-11426.
[Long 2000a] Long, D.J.2nd.; Jaiswal, A.K. NRH:quinone oxidoreductase2 (NQO2) (2000), Chem. Biol. Interact., 129, 99-112.
[Boutin 2005] Boutin, J.A.; Chatelein-Egger, F.; Vella, F.; Delagrange, P.; Ferry, G. Quinone reductase 2 substrate specificity and inhibitgion pharmacology (2005), Chem. Biol. Interact., 151, 213-228.
[Nosjean 2000] Nosjean, O.; Ferro, M.; Coge, F.; Beauverger, P.; et al. Identification of the melatonin-binding site MT3 as the quinone reductase 2 (2000), J. Biol. Chem., 275, 31311-31317.
[Strassburg 2002] Strassburg, A.; Strassburg, C.P.; Manns, M.P.; Tukey, R.H. Differential gene expression of NAD(P)H:quinone oxidoreductase and NRH:quinone oxidoreductase in human hepatocellular and biliary tissue (2002), Mol. Pharmacol., 61, 320-325.
[Graves 2002] Graves, P.R.; Kwiek, J.J.; Fadden, P.; et al. Discovery of novel targets of quinoline drugs in the human purine binding proteome (2002), Mol. Pharmacol., 62, 1364-1372.
[Zhao 1997] Zhao, Q.; Yang, X.L.; Holtzclaw, W.D.; Talalay, P. Unexpected genetic and structural relationships of a long-forgotten flavoenzyme to NAD(P)H:quinone reductase (DT-diaphorase) (1997), Proc. Natl. Acad. Sci. USA, 94, 1669-1674.
[Fu 2005] Fu, Y.; Buryanovskyy, L.; Zhang, Z. Crystal structure of quinone reductase 2 in complex with cancer prodrug CB1954 (2005), Biochem. Biophys. Res. Commun., 336, 332-338.
[Wang 2006] Wang, W.; Jaiswal, A.K. Nulear factor Nrf2 and antioxidant response element regulate NRH:quinone oxidoreductase 2 (NQO2) gene expression and antioxidant induction (2006), Free Radic. Biol. Med., 40, 1119-1130.
[Okada 2005] Okada, S.; Farin, F.M.; Stapleton, P.; Viernes, H.; Quigley, S.D.; Powers, K.M.; Smith-Weller, T.; Franklin, G.M.; Longstreth, W.T.; Swanson, P.D.; Checkoway, H. No associations between Parkinsons disease and polymorphisms of the quinone oxidoreductase (NQO1, NQO2) genes (2005), Neurosci. Lett., 375, 178-180.
[Jamieson 2007] Jamieson, D.; Wilson, K.; Pridgeon, S.; Margetts, J.P.; Edmondson, R.J.; Leung, H.Y.; Knox, R.; Boddy, A.V. NAD(P)H:quinone oxidoreductase 1 and NRH:quinone oxidoreductase 2 activity and expression in bladder and ovarian cancer and lower NRH:quinone oxidoreductase 2 activity associated with an NQO2 exon 3 single-nucleotide polymorphism (2007), Clin. Cancer Res., 13, 1584-1590.
[Wang 2008] Wang, W.; Le, W.; Pan, T.; Stringer, J.L.; Jaiswal, A.K. Association of NRH:quinone oxidoreductase 2 gene promoter polymorphism with higher gene expression and increased susceptibility to Parkinsons disease (2008), J. Gerontol. A Biol. Sci. Med. Sci., 63, 127-134.
[Boutin 2008] Boutin, J.A.; Saunier, C.; Guenin, S.P.; Berger, S.; Moulharat, N.; Gohier, A.; Delagrange, P.; Coge, F.; Ferry, G. Studies of the melatonin binding site location onto quinone reductase 2 by directed mutagenesis (2008), Arch. Biochem. Biophys., 477, 12-19.
[Calamini 2008] Calamini, B.; Santarsiero, B.D.; Boutin, J.A.; Mesecar, A.D. Kinetic, thermodynamic and X-ray structural insights into the interaction of melatonin and analogues with quinone reductase 2 (2008), Biochem. J., 413, 81-91.
[Winger 2009] Winger, J.A.; Hantschel, O.; Superti-Furga, G.; Kuriyan, J. The structure of the leukemia drug imatinib bound to human quinone reductase 2 (NQO2) (2009), BMC Struct. Biol., 9, 7.
[Gaikwad 2009] Gaikwad, N.W.; Yang, L.; Rogan, E.G.; Cavalieri, E.L. Evidence for NQO2-mediated reduction of the carcinogenic estrogen ortho-quinones (2009), Free Radic. Biol. Med., 46, 253-262.
[Maiti 2009] Maiti, A.; Reddy, P.V.; Sturdy, M.; Marler, L.; Pegan, S.D.; Mesecar, A.D.; Pezzuto, J.M.; Cushman, M. Synthesis of casimiroin and optimization of its quinone reductase 2 and aromatase inhibitory activities (2009), J. Med. Chem., 52, 1873-1884.
[Nolan 2010a] Nolan, K.A.; Humphries, M.P.; Bryce, R.A.; Stratford, I.J. Imidazoacridin-6-ones as novel inhibitors of the quinone oxidoreductase NQO2 (2010), Bioorg. Med. Chem. Lett., 20, 2832-2836.
[Nolan 2010b] Nolan, K.A.; Caraher, M.C.; Humphries, M.P.; Bettley, H.A.; Bryce, R.A.; Stratford, I.J. In silico identification and biochemical evaluation of novel inhibitors of NRH:quinone oxidoreductase 2 (NQO2) (2010), Bioorg. Med. Chem. Lett., 20, 7331-7336.
[Nolan 2010c] Nolan, K.A.; Humphries, M.P.; Barnes, J.; Doncaster, J.R.; Caraher, M.C.; Tirelli, N.; Bryce, R.A.; Whitehead, R.C.; Stratford, I.J. Triazoloacridin-6-ones as novel inhibitors of the quinone oxidoreductases NQO1 and NQO2 (2010), Bioorg. Med. Chem., 18, 696-706.
[Ferry 2010] Ferry, G.; Hecht, S.; Berger, S.; Moulharat, N.; Coge, F.; Guillaumet, G.; Leclerc, V.; Yous, S.; Delagrange, P.; Boutin, J.A. Old and new inhibitors of quinone reductase 2 (2010), Chem. Biol. Interact., 186, 103-109.
[John 2013] John, S.E.St.; Jensen, K.C.; Kang, S.; Chen, Y.; Calamini, B.; Mesecar, A.D.; Lipton, M.A. Design, synthesis, biological and structural evaluation of functionalized resveratrol analogues as inhibitors of quinone reductase 2 (2013), Bioorg. Med. Chem., 21, 6022-6037.
[Dufour 2011] Dufour, M.; Yan, C.; Siegel, D.; Colucci, M.A.; Jenner, M.; Oldham, N.J.; Gomez, J.; Reigan, P.; Li, Y.; De Matteis, C.I.; Ross, D.; Moody, C.J. Mechanism-based inhibition of quinone reductase 2 (NQO2): selectivity for NQO2 over NQO1 and structural basis for flavoprotein inhibition (2011), ChemBioChem, 12, 1203-1208.
[Reybier 2011] Reybier, K.; Perio, P.; Ferry, G.; Bouajila, J.; Delagrange, P.; Boutin, J.A.; Nepveu, F. Insights into the redox cycle of human quinone reductase 2 (2011), Free Radic. Res., 45, 1184-1195.
[Antoine 2012] Antoine, M.; Marcheteau, E.; Delagrange, P.; Ferry, G.; Boutin, J. Characterization of cofactors, substrates and inhibitor binding to flavoenzyme quinone reductase 2 by automated supramolecular nano-electrospray ionization mass spectrometry (2012), Int. J. Mass Spectrom., 312, 87-96.
[Leung 2013] Leung, K.K.; Shilton, B.H. Chloroquine binding reveals flavin redox switch function of quinone reductase 2 (2013), J. Biol. Chem., 288, 11242-11251.
[Michaelis 2012] Michaelis, S.; Marais, A.; Schrey, A.K.; Graebner, O.Y.; Schaudt, C.; Sefkow, M.; Kroll, F.; Dreger, M.; Glinski, M.; Koester, H.; Metternich, R.; Fischer, J.J. Dabigatran and dabigatran ethyl ester: potent inhibitors of ribosyldihydronicotinamide dehydrogenase (NQO2) (2012), J. Med. Chem., 55, 3934-3944.
[Riches 2017] Riches, Z.; Liu, Y.; Berman, J.M.; Walia, G.; Collier, A.C. The ontogeny and population variability of human hepatic dihydronicotinamide riboside: quinone oxidoreductase (NQO2) (2017), J. Biochem. Mol. Toxicol., 31, e21921.
[Zhang 2020] Zhang, J.; Zhou, Y.; Li, N.; Liu, W.; Liang, J.; Sun, Y.; Zhang, W.; Fang, R.; Huang, S.; Sun, Z.; Wang, Y.; He, Q. Curcumol overcomes TRAIL resistance of non-small cell lung cancer by targeting NRH quinone oxidoreductase 2 (NQO2) (2020), Adv. Sci. (Weinh.), 7, 2002306 .
[Janda 2021] Janda, E.; Martino, C.; Riillo, C.; Parafati, M.; Lascala, A.; Mollace, V.; Boutin, J.A. Apigenin and luteolin regulate autophagy by targeting NRH-quinone oxidoreductase 2 in liver cells (2021), Antioxidants (Basel), 10, 776 .
[Den Braver-Sewradj 2018] Den Braver-Sewradj, S.; Den Braver, M.; Toorneman, R.; Van Leeuwen, S.; Zhang, Y.; Dekker, S.; Vermeulen, N.; Commandeur, J.; Vos, J. Reduction and scavenging of chemically reactive drug metabolites by NAD(P)H quinone oxidoreductase 1 and NRH quinone oxidoreductase 2 and variability in hepatic concentrations (2018), Chem. Res. Toxicol., 31, 116-126 .
[Hussein 2019] Hussein, B.; Ikhmais, B.; Kadirvel, M.; Magwaza, R.N.; Halbert, G.; Bryce, R.A.; Stratford, I.J.; Freeman, S. Discovery of potent 4-aminoquinoline hydrazone inhibitors of NRH quinoneoxidoreductase-2 (NQO2) (2019), Eur. J. Med. Chem., 182, 111649 .
[Zhou 2021] Zhou, J.Q.; Zhu, S.Y.; He, Y.; Yu, K.D. Association between a tri-allelic polymorphism in the estrogen metabolism oxidoreductase NRH quinone oxidoreductase 2 gene and risk of breast cancer by molecular subtype (2021), Front. Genet., 12, 658285 .